EPIDERMIS
Arabidopsis thaliana, PlantGSEA

PO:0005679 epidermis

Collection: other

Genes (50):
- ABCB11 (P-glycoprotein 11)
- ABCB15 (ABC transporter family protein)
- AT1G13930 (oleosin-B3-like protein)
- AT1G44830 (Integrase-type DNA-binding superfamily protein)
- AT1G77200 (Integrase-type DNA-binding superfamily protein)
- AT2G07180 (Protein kinase superfamily protein)
- AT3G25510 (disease resistance protein (TIR-NBS-LRR class) family protein)
- AT3G28770 (transmembrane protein, putative (DUF1216))
- AT3G57900 (import inner membrane translocase subunit Tim17/Tim22/Tim23 family protein)
- AT3G60860 (SEC7-like guanine nucleotide exchange family protein)
- AT4G10320 (tRNA synthetase class I (I, L, M and V) family protein)
- AT4G25800 (Calmodulin-binding protein)
- AT5G11080 (Ubiquitin-like superfamily protein)
- AT5G24820 (Eukaryotic aspartyl protease family protein)
- AT5G52850 (Pentatricopeptide repeat (PPR) superfamily protein)
- ATML1 (Homeobox-leucine zipper family protein / lipid-binding START domain-containing protein)
- AUX1 (Transmembrane amino acid transporter family protein)
- BDG1 (alpha/beta-Hydrolases superfamily protein)
- CER2 (HXXXD-type acyl-transferase family protein)
- CER4 (Jojoba acyl CoA reductase-related male sterility protein)
- CLA1 (Deoxyxylulose-5-phosphate synthase)
- CRLK2 (Protein kinase superfamily protein)
- CYP96A15 (cytochrome P450, family 96, subfamily A, polypeptide 15)
- DAG1 (Dof-type zinc finger DNA-binding family protein)
- EMB2788 (ribosome 60S biogenesis amino-terminal protein)
- FTSH1 (FTSH protease 1)
- GA3OX3 (gibberellin 3-oxidase 3)
- GATL3 (galacturonosyltransferase-like 3)
- GATL7 (galacturonosyltransferase-like 7)
- GLU1 (glutamate synthase 1)
- GRF1 (general regulatory factor 1)
- HDG7 (homeodomain GLABROUS 7)
- LAX3 (uncharacterized protein)
- LGT9 (Nucleotide-diphospho-sugar transferases superfamily protein)
- MYB87 (myb domain protein 87)
- NAC3 (NAC domain containing protein 3)
- PIN1 (Auxin efflux carrier family protein)
- PP2AA3 (protein phosphatase 2A subunit A3)
- PR5 (pathogenesis-related protein 5)
- PREP1 (presequence protease 1)
- PSAE-2 (photosystem I subunit E-2)
- PSBQA (photosystem II subunit QA)
- RABA3 (RAB GTPase homolog A3)
- RABA4a (RAB GTPase homolog A4A)
- RAP2.11 (uncharacterized protein)
- RBCS1A (ribulose bisphosphate carboxylase small chain 1A)
- RD26 (NAC (No Apical Meristem) domain transcriptional regulator superfamily protein)
- SYD (P-loop containing nucleoside triphosphate hydrolases superfamily protein)
- TAA1 (uncharacterized protein)
- UBP5 (ubiquitin-specific protease 5)
